Kinase: EPHA6 (EPH receptor A6)
Species: Homo sapiens
Database: PhosphoSitePlus kinase-substrate dataset
Notation: residue and position, then seven residues on each side, with modifiable residues in lower case

Substrates (1):
- GLO1 (glyoxalase I): Y136 GIAVPDVysACkRFE in Glyoxalase (in vivo)
